# Transferred to 7.1.1.9
EC 1.9.3.1
Class: Oxidoreductases > Acting on a heme group of donors > With oxygen as acceptor

Comment
* Transferred entry: cytochrome-c oxidase. Now EC 7.1.1.9, cytochrome-c oxidase

History
* EC 1.9.3.1 created 1961, modified 2000, deleted 2019
